MNXR151475: Hexanoic Acid CoA Ligase

Reaction: hexacosanoate + CoA = Hexacosanoyl-CoA + H2O
Not balanced or not checked.
Compounds:
- hexacosanoate (MNXM1833; chebi:31013), C26H51O2, charge -1, SMILES CCCCCCCCCCCCCCCCCCCCCCCCCC(=O)[O-]
- CoA (MNXM727276; chebi:57287), C21H32N7O16P3S, charge -4, SMILES CC(C)(COP(=O)([O-])OP(=O)([O-])OC[C@H]1O[C@@H](N2C=NC3=C2N=CN=C3N)[C@H](O)[C@@H]1OP(=O)([O-])[O-])[C@@H](O)C(=O)NCCC(=O)NCCS
- Hexacosanoyl-CoA (MNXM727223; seedM:cpd15241)
- H2O (WATER; mnx:WATER), H2O, charge 0, SMILES [H]O[H]

The same reaction in each source database:
- ModelSEED rxn10638 (Hexanoic Acid CoA Ligase; ACChex): CoA + 2 H+ + hexacosanoate = H2O + Hexacosanoyl-CoA
